Ferric reductase transmembrane component 5 (FRE5, YOR384W, UniProt Q08908); also called Ferric-chelate reductase 5

Organism: Saccharomyces cerevisiae S288C
EC: 1.16.1.9
Location: Cell membrane; Multi-pass membrane protein
General function: Involved in oxidoreductase activity
Specific function: Cell surface metalloreductase

Metabolites:
Iron(3+); Iron(2+); NADPH; NADP

Gene Ontology:
Component: cell part; membrane part; intrinsic to membrane; integral to membrane
Function: nucleoside binding; purine nucleoside binding; adenyl nucleotide binding; FAD or FADH2 binding; ion binding; cation binding; metal ion binding; transition metal ion binding; iron ion binding; catalytic activity; oxidoreductase activity; electron carrier activity; binding
Process: metabolic process; oxidation reduction

References:
PMID 9169874, PMID 17322287, PMID 9726978, PMID 10341420